Pathway figure: LPS mediates cuproptosis and inflammation in THP-1 macrophages through HKDC1
Paper: LPS mediates cuproptosis and inflammation in THP-1 macrophages through HKDC1. Langlin Ou, et al. Acta Biochim Biophys Sin (Shanghai). 2025 Dec 25;57(12). PMC12748187, F0
Text mining of the figure suggests these Homo sapiens genes: TLR4, YY1, HKDC1, HSCB, FDX1, LIAS

Caption: LPS promotes the inflammatory response in THP-1 macrophages by inhibiting cuproptosis via HKDC1Initially, LPS binds to the TLR4 receptor on the cell membrane. In the nucleus, YY1 is activated and subsequently binds to the HKDC1 promoter region, promoting its transcription and translation. The produced HKDC1 protein activates the glycolytic pathway in the cytoplasm and concurrently reduces complex formation between HKDC1, HSCB, and FDX1, leading to decreased expression or function of FDX1. This cascade ultimately inhibits cuproptosis and promotes the release of inflammatory factors in THP-1 macrophages
